rcvrna (ZFIN:ZDB-GENE-050913-106)
Organism: Danio rerio
Type: Gene Ontology causal activity model

Annotated activities:
- rcvrna acts causally upstream of or within photoresponse recovery [genetic interaction: PMID 26246494]
Other statements:
- rcvrna has no recorded location [no data found: GO_REF:0000015]